Pathway figure: Action of SA in RL95-2 EC cells and HESC normal cells
Paper: Inhibitory Effects of Syringic Acid on Endometrial Cancer Cell Growth and Migration and Its Synergistic Suppression with Doxorubicin. Yi-Ting Kuo, et al. Pharmaceuticals (Basel). 2025 Nov;18(11). PMC12655531, F10
Text mining of the figure suggests these Homo sapiens genes: ROS1, BAD, CTNNB1

Caption: Proposed mechanism of action of SA in RL95-2 EC cells and HESC normal cells. SA inhibits the proliferation and migration of RL95-2 cells by activating caspase cascades, modulating Bcl-2 family proteins, causing cell cycle arrest via the upregulation of p21 and p27, suppressing MMP-2, -7, -9, and β-catenin, and inducing ROS accumulation and acute inflammation. In parallel, SA reduces LPS-induced oxidative stress and inflammation in HESC normal cells by activating the Nrf2 antioxidant pathway and downregulating NF-κB-mediated pro-inflammatory responses, highlighting its dual role in anticancer activity and cytoprotection. The black arrows indicate the direction of progression. The upward and downward red arrows represent upregulation and downregulation, respectively. The red diagonal slash denotes that the effect is mitigated
